2-(9Z-octadecenoyl)-glycerol + octadecanoyl-CoA = 1-octadecanoyl-2-(9Z-octadecenoyl)-glycerol + CoA
Rhea reaction RHEA:77287

Left side:
- 2-(9Z-octadecenoyl)-glycerol [2-oleoylglycerol]: CHEBI:73990; formula C21H40O4, charge 0; SMILES CCCCCCCC/C=C\CCCCCCCC(=O)OC(CO)CO
- octadecanoyl-CoA [stearoyl-CoA(4−)]: CHEBI:57394; formula C39H66N7O17P3S, charge -4; SMILES CCCCCCCCCCCCCCCCCC(=O)SCCNC(=O)CCNC(=O)[C@H](O)C(C)(C)COP(=O)([O-])OP(=O)([O-])OC[C@H]1O[C@@H](n2cnc3c(N)ncnc32)[C@H](O)[C@@H]1OP(=O)([O-])[O-]
Right side:
- 1-octadecanoyl-2-(9Z-octadecenoyl)-glycerol [1-stearoyl-2-oleoylglycerol]: CHEBI:75590; formula C39H74O5, charge 0; SMILES CCCCCCCC/C=C\CCCCCCCC(=O)OC(CO)COC(=O)CCCCCCCCCCCCCCCCC
- CoA [coenzyme A(4−)]: CHEBI:57287; formula C21H32N7O16P3S, charge -4; SMILES CC(C)(COP(=O)([O-])OP(=O)([O-])OC[C@H]1O[C@@H](n2cnc3c(N)ncnc32)[C@H](O)[C@@H]1OP(=O)([O-])[O-])[C@@H](O)C(=O)NCCC(=O)NCCS
Reaction SMILES (left to right): CCCCCCCC/C=C\CCCCCCCC(=O)OC(CO)CO.CCCCCCCCCCCCCCCCCC(=O)SCCNC(=O)CCNC(=O)[C@H](O)C(C)(C)COP(=O)([O-])OP(=O)([O-])OC[C@H]1O[C@@H](N2C=NC3=C2N=CN=C3N)[C@H](O)[C@@H]1OP(=O)([O-])[O-]>>CCCCCCCC/C=C\CCCCCCCC(=O)OC(CO)COC(=O)CCCCCCCCCCCCCCCCC.CC(C)(COP(=O)([O-])OP(=O)([O-])OC[C@H]1O[C@@H](N2C=NC3=C2N=CN=C3N)[C@H](O)[C@@H]1OP(=O)([O-])[O-])[C@@H](O)C(=O)NCCC(=O)NCCS
Status: approved, chemically balanced.
Gene Ontology function: GO:0003846 2-acylglycerol O-acyltransferase activity
Specific form of: a 2-acylglycerol + an acyl-CoA = a 1,2-diacylglycerol + CoA (RHEA:16741)

Enzymes curated in Swiss-Prot (5 proteins, 3 organisms):
- Homo sapiens (Human): MOGAT2, 2-acylglycerol O-acyltransferase 2 (Q3SYC2; physiological direction left-to-right; experimental; PMID:12621063); MOGAT1, 2-acylglycerol O-acyltransferase 1 (Q96PD6; physiological direction left-to-right; by similarity)
- Mus musculus (Mouse): Mogat2, 2-acylglycerol O-acyltransferase 2 (Q80W94; physiological direction left-to-right; experimental; PMID:12730219); Mogat1, 2-acylglycerol O-acyltransferase 1 (Q91ZV4; physiological direction left-to-right; experimental; PMID:12621063)
- Bos taurus (Bovine): MOGAT1, 2-acylglycerol O-acyltransferase 1 (Q70VZ7; physiological direction left-to-right; by similarity)

Literature: PMID:12621063
